Pathway figure: Intertwined Signaling Pathways Governing Tooth Development: A Give-and-Take Between Canonical Wnt and Shh
Paper: Intertwined Signaling Pathways Governing Tooth Development: A Give-and-Take Between Canonical Wnt and Shh. Florian Hermans, et al. Front Cell Dev Biol. 2021;9:758203. PMC8586510, F2
Automatic matches of the figure's words to Homo sapiens gene names (unchecked): KIT, FZD6, WNT6, WNT4, WNT3, WNT7B, WNT5A, SFRP2, FGF8, WNT10B, SHH, PITX2
Automatic matches of the figure's words to Mus musculus gene names (unchecked): Kit, Fzd6, Wnt6, Wnt4, Wnt3, Wnt7b, Wnt5a, Sfrp2, Fgf8, Wnt10b, Shh, Pitx2

Caption: Wnt and Shh pathway expression pattern prior to dental placode formation. Schematic of the E11 initiation stage of tooth development, before formation of the dental placode, and expression pattern of key regulatory genes. The circle indicates the prospective position of the dental placode, established at E11.5. During tooth initiation at E11, Wnt4, Wnt6, and Fzd6 (vertical shading) are expressed throughout the oral ectoderm, while Wnt5a, Sfrp2, and Sfrp3 are produced in the underlying mesenchyme (peach). In the oral ectoderm, Wnt3 and Wnt7b (dark blue) are expressed in a pattern mutually exclusive with Wnt10b, Shh, and Pitx2 (light blue), the latter being restricted to the prospective dental placode. Also, a rosette of oral epithelial cells (orange), characterized by Fgf8 expression, is located posteriorly to the placode.
